Ortholog: sphingolipid 10-desaturase
KEGG ortholog K21733
Symbol: DESA
EC: 1.14.19.19

Functional classification:
* KEGG Orthology (KO) > Not Included in Pathway or Brite > Unclassified: metabolism > Enzymes with EC numbers
* Enzymes > 1. Oxidoreductases > 1.14  Acting on paired donors, with incorporation or reduction of molecular oxygen > 1.14.19  With oxidation of a pair of donors resulting in the reduction of O2 to two molecules of water > 1.14.19.19  sphingolipid 10-desaturase

References:
* Michaelson LV et al. Identification of a cytochrome b5-fusion desaturase responsible for the synthesis of triunsaturated sphingolipid long chain bases in the marine diatom Thalassiosira pseudonana. Phytochemistry 90:50-5 (2013) doi:10.1016/j.phytochem.2013.02.010
